HOE 140, desArg(10)-
organism not stated, Comparative Toxicogenomics Database, MeSH C078665

HOE 140, desArg(10)- results in decreased activity of protein:
- BDKRB1 (PMID 10498854)

Interactions in context:
- HOE 140, desArg(10)- binds to and results in decreased activity of BDKRB1 protein (PMID 8864563)
